Organism: Volvox carteri (Green alga)

Member: Phosphoglycerate kinase, chloroplastic, gene PGK, UniProt Q9SBN4, EC 2.7.2.3
  (2R)-3-phosphoglycerate + ATP = (2R)-3-phospho-glyceroyl phosphate + ADP [RHEA:14801]
  Cofactors: Mg(2+)
  Location: Plastid, chloroplast

Pathway: Calvin cycle (carbohydrate biosynthesis) in Volvox carteri (Green alga).
